Pseudohermaphroditism
Organism: Homo sapiens
Source: DisGeNet, disease

Members (5):
1. AKR1C1, AKR1C2, AKR1C3, HSD17B3, LHCGR